Pathway: NAD(+) biosynthesis
Organism: Deinococcus radiodurans (strain ATCC 13939 / DSM 20539 / JCM 16871 / CCUG 27074 / LMG 4051 / NBRC 15346 / NCIMB 9279 / VKM B-1422 / R1)

Class: Cofactor biosynthesis

Sub-pathway: NAD(+) from deamido-NAD(+) (ammonia route)
Step 1 of 1: NH(3)-dependent NAD(+) synthetase, gene nadE (DR_A0201), UniProt Q9RYV5, EC 6.3.1.5
  deamido-NAD(+) + NH4(+) + ATP = AMP + diphosphate + NAD(+) + H(+) [RHEA:21188]
  Function: Catalyzes the ATP-dependent amidation of deamido-NAD to form NAD. Uses ammonia as a nitrogen source.
  Evidence for the pathway: by sequence model

Sub-pathway: quinolinate from L-kynurenine
Step 2 of 3: Kynureninase, gene kynU (DR_A0338), UniProt Q9RYH5, EC 3.7.1.3
  L-kynurenine + H2O = anthranilate + L-alanine + H(+) [RHEA:16813]
  3-hydroxy-L-kynurenine + H2O = 3-hydroxyanthranilate + L-alanine + H(+) [RHEA:25143]
  Cofactors: pyridoxal 5'-phosphate
  Evidence for the pathway: by sequence model
